Organism: Homo sapiens
Source: DIANA-TarBase

Experimentally supported targets (67):
- NSD1 (nuclear receptor binding SET domain protein 1)
- CACNA2D1 (calcium voltage-gated channel auxiliary subunit alpha2delta 1)
- ZBTB34 (zinc finger and BTB domain containing 34)
- NACC2 (NACC family member 2)
- NFE2L1 (NFE2 like bZIP transcription factor 1)
- CHD8 (chromodomain helicase DNA binding protein 8)
- CPQ (carboxypeptidase Q)
- GOLT1B (golgi transport 1B)
- PTPRS (protein tyrosine phosphatase receptor type S)
- ZBTB39 (zinc finger and BTB domain containing 39)
- OSGEPL1 (O-sialoglycoprotein endopeptidase like 1)
- MEMO1 (mediator of cell motility 1)
- ELF3 (E74 like ETS transcription factor 3)
- WDFY3 (WD repeat and FYVE domain containing 3)
- CTNND2 (catenin delta 2)
- EIF1 (eukaryotic translation initiation factor 1)
- ACADM (acyl-CoA dehydrogenase medium chain)
- SLK (STE20 like kinase)
- FAM222B (family with sequence similarity 222 member B)
- WDR12 (WD repeat domain 12)
- CARF (calcium responsive transcription factor)
- ZBTB37 (zinc finger and BTB domain containing 37)
- XBP1 (X-box binding protein 1)
- PTTG1IP (PTTG1 interacting protein)
- CXCL10 (C-X-C motif chemokine ligand 10)
- H3-3B (H3.3 histone B)
- ADAT1 (adenosine deaminase tRNA specific 1)
- CLIP1 (CAP-Gly domain containing linker protein 1)
- ITSN1 (intersectin 1)
- GCLM (glutamate-cysteine ligase modifier subunit)
- HEG1 (heart development protein with EGF like domains 1)
- MFSD6 (major facilitator superfamily domain containing 6)
- TGFBR3 (transforming growth factor beta receptor 3)
- ARHGEF11 (Rho guanine nucleotide exchange factor 11)
- CDKN1B (cyclin dependent kinase inhibitor 1B)
- SCAPER (S-phase cyclin A associated protein in the ER)
- STAMBP (STAM binding protein)
- ZNF367 (zinc finger protein 367)
- RFC1 (replication factor C subunit 1)
- NAP1L1 (nucleosome assembly protein 1 like 1)
- TGFA (transforming growth factor alpha)
- RASGEF1B (RasGEF domain family member 1B)
- AAK1 (AP2 associated kinase 1)
- CYP3A5 (cytochrome P450 family 3 subfamily A member 5)
- JUN (Jun proto-oncogene, AP-1 transcription factor subunit)
- RNF10 (ring finger protein 10)
- HMGCS1 (3-hydroxy-3-methylglutaryl-CoA synthase 1)
- LCOR (ligand dependent nuclear receptor corepressor)
- NOTCH1 (notch receptor 1)
- CCNT1 (cyclin T1)
- CD69 (CD69 molecule)
- NAA30 (N-alpha-acetyltransferase 30, NatC catalytic subunit)
- ILRUN (inflammation and lipid regulator with UBA-like and NBR1-like domains)
- ADGRG1 (adhesion G protein-coupled receptor G1)
- WSB1 (WD repeat and SOCS box containing 1)
- RMC1 (regulator of MON1-CCZ1)
- ABLIM1 (actin binding LIM protein 1)
- CAMK2D (calcium/calmodulin dependent protein kinase II delta)
- REV1 (REV1 DNA directed polymerase)
- VLDLR (very low density lipoprotein receptor)
- CTNND1 (catenin delta 1)
- UNC13B (unc-13 homolog B)
- HSPA5 (heat shock protein family A (Hsp70) member 5)
- YTHDF3 (YTH N6-methyladenosine RNA binding protein F3)
- TMED10 (transmembrane p24 trafficking protein 10)
- MRPS18B (mitochondrial ribosomal protein S18B)
- SERPINI1 (serpin family I member 1)

microRNA: hsa-miR-139-5p
